Lipid IV(A) biosynthesis in Pseudomonas fluorescens (strain Pf0-1)

Class: Glycolipid biosynthesis

Sub-pathway: lipid IV(A) from (3R)-3-hydroxytetradecanoyl-[acyl-carrier-protein] and UDP-N-acetyl-alpha-D-glucosamine
Step 1 of 6: Acyl-[acyl-carrier-protein]--UDP-N-acetylglucosamine O-acyltransferase, gene lpxA (Pfl01_1113), UniProt Q3KHA0, EC 2.3.1.129
  a (3R)-hydroxyacyl-[ACP] + UDP-N-acetyl-alpha-D-glucosamine = a UDP-3-O-[(3R)-3-hydroxyacyl]-N-acetyl-alpha-D-glucosamine + holo-[ACP] [RHEA:67812]
  Location: Cytoplasm
  Evidence for the pathway: by sequence model
Step 2 of 6: UDP-3-O-acyl-N-acetylglucosamine deacetylase, gene lpxC (Pfl01_4667), UniProt Q3K750, EC 3.5.1.108
  a UDP-3-O-[(3R)-3-hydroxyacyl]-N-acetyl-alpha-D-glucosamine + H2O = a UDP-3-O-[(3R)-3-hydroxyacyl]-alpha-D-glucosamine + acetate [RHEA:67816]
  Cofactors: Zn(2+)
  Function: Catalyzes the hydrolysis of UDP-3-O-myristoyl-N-acetylglucosamine to form UDP-3-O-myristoylglucosamine and acetate, the committed step in lipid A biosynthesis.
  Evidence for the pathway: by sequence model
Step 4 of 6: UDP-2,3-diacylglucosamine hydrolase, gene lpxH (Pfl01_3641), UniProt Q3KA25, EC 3.6.1.54
  UDP-2-N,3-O-bis[(3R)-3-hydroxytetradecanoyl]-alpha-D-glucosamine + H2O = 2-N,3-O-bis[(3R)-3-hydroxytetradecanoyl]-alpha-D-glucosaminyl 1-phosphate + UMP + 2 H(+) [RHEA:25213]
  Cofactors: Mn(2+)
  Location: Cell inner membrane; Peripheral membrane protein; Cytoplasmic side
  Evidence for the pathway: by sequence model
Step 6 of 6: Tetraacyldisaccharide 4'-kinase, gene lpxK (Pfl01_4175), UniProt Q3K8J2, EC 2.7.1.130
  a lipid A disaccharide + ATP = a lipid IVA + ADP + H(+) [RHEA:67840]
  Evidence for the pathway: by sequence model
